# 5alpha-Pregnan-17alpha-ol-3,20-dione
KEGG compound C22831

Properties:
- Formula: C21H32O3
- Exact mass: 332.2351
- Mol weight: 332.477

Reactions:
- 5alpha-Pregnane-3,20-dione + [Reduced NADPH---hemoprotein reductase] + Oxygen <=> 5alpha-Pregnan-17alpha-ol-3,20-dione + [Oxidized NADPH---hemoprotein reductase] + H2O (R13212, EC 1.14.14.19)
- 5alpha-Pregnan-17alpha-ol-3,20-dione + NADP+ <=> 17alpha-Hydroxyprogesterone + NADPH + H+ (R13215, EC 1.3.1.22)
- 5alpha-Pregnan-17alpha-ol-3,20-dione + NADH + H+ <=> 5alpha-Pregnane-3alpha,17alpha-diol-20-one + NAD+ (R13216, EC 1.1.1.239, 1.1.1.357)
- 5alpha-Pregnan-17alpha-ol-3,20-dione + NADPH + H+ <=> 5alpha-Pregnane-3alpha,17alpha-diol-20-one + NADP+ (R13217, EC 1.1.1.357)

Pathways:
- Steroid hormone biosynthesis (map00140)
- Metabolic pathways (map01100)

Modules:
- C19-Steroid hormone biosynthesis (androgen backdoor pathway), pregnenolone => androsterone => dihydrotestosterone (M00977)
